Reaction: FADH2 + 2 H(+) + glyoxylate = FAD + glycolate
Mass and charge balanced.
Compounds:
- FADH2 (MNXM1105762; chebi:58307), C27H33N9O15P2, charge -2, SMILES CC1=CC2=C(C=C1C)N(C[C@H](O)[C@H](O)[C@H](O)COP(=O)([O-])OP(=O)([O-])OC[C@H]1O[C@@H](N3C=NC4=C3N=CN=C4N)[C@H](O)[C@@H]1O)C1=C(N2)C(=O)NC(=O)N1
- H(+) (MNXM1; mnx:PROTON), H, charge 1, SMILES [H+]
- glyoxylate (MNXM69; chebi:36655), C2HO3, charge -1, SMILES O=CC(=O)[O-]
- FAD (MNXM1364149; chebi:57692), C27H33N9O15P2, charge 0, SMILES CC1=CC2=C(C=C1C)N(C[C@H](O)[C@H](O)[C@H](O)COP(=O)(O)OP(=O)(O)OC[C@H]1O[C@@H](N3C=NC4=C3N=CN=C4N)[C@H](O)[C@@H]1O)C1=NC(=O)NC(=O)C1=N2
- glycolate (MNXM222; chebi:29805), C2H3O3, charge -1, SMILES O=C([O-])CO

The same reaction in each source database:
- ModelSEED: FAD + Glycolate = Glyoxalate + FADH2

Names: Glycolate:(FAD) 2-oxidoreductase; glycolate dehydrogenase
EC numbers: 1.1.99.14 (glycolate dehydrogenase)
Source identifiers: ModelSEED rxn11933
MetaNetX MNXR136760
